A KEGG ortholog group

## Pathways
- Viral genome structure (map03230)
- Viral replication (map03240)
- Viral life cycle - HIV-1 (map03250)
- Virion - Human immunodeficiency virus (map03260)

## Functional classification
- KEGG Orthology (KO) > Brite Hierarchies > Viral protein families > Viral proteins
- Viral proteins > ssRNA-RT viruses > Human immunodeficiency virus

The ortholog described above: HIV-1 integrase
KEGG ortholog K24803
Symbol: IN

## References
- Cannon PM et al. Human immunodeficiency virus type 1 integrase: effect on viral replication of mutations at highly conserved residues. J Virol 68:4768-75 (1994) PMID:8035478
